Ortholog: LysR family transcriptional regulator, regulator of peptidoglycan recycling
KEGG ortholog K24082
Symbol: pgrR

Functional classification:
  KEGG Orthology (KO) > Brite Hierarchies > Protein families: genetic information processing > Transcription factors
  Transcription factors > Prokaryotic type > Helix-turn-helix > LysR family

Genes in model organisms:
  Escherichia coli K-12 MG1655: pgrR

Cross-references:
  COG: COG0583

References:
  Shimada T et al. Novel regulator PgrR for switch control of peptidoglycan recycling in Escherichia coli. Genes Cells 18:123-34 (2013) PMID:23301696
